A KEGG ortholog group

Name of this ortholog: integral membrane protein DGCR2/IDD
KEGG ortholog K27941
Symbol: DGCR2, IDD

## Genes in model organisms
- Homo sapiens (human): DGCR2
